The Pore-forming Tail Tip pb2 Protein of Phage T5 (T5-pb2) Family (TC 1.A.44)
============================================================

Transporter Classification Database family. Class 1: Channels/Pores; subclass 1.A: α-Type Channels.

The Bb2 protein of phage T5 is a 1219 aa protein. It can exist in a soluble state but exhibits a hydropathy profile revealing four peaks of hydrophobicity near the N-terminus (one low peak at residues 80-100 and three higher but sharper peaks between residues 200-300) plus a large and very hydrophobic peak at about residue position 1050. These putative α-helical TMSs may be important for insertion into the membrane and pore formation.

When phage T5 tails bind to the T5 receptor, FhuA, Bb2 becomes extremely protease sensitive, but when T5 tails are bound to FhuA integrated into liposomes, it becomes much less sensitive. This is believed to be because Bb2 inserts into the membrane (Feucht et al., 1990). Purified monomeric Bb2 is also extremely protease sensitive but less so when incorporated into lipid bilayers. Further, it forms non-selective ion pores with an average single channel conductance of 4.6 nanosiemens in 1M KCl. Thus, Bb2 forms large water-filled transmembrane channels that are believed to allow import of the phage DNA into the bacterial cell cytoplasm (Feucht et al., 1990; Poranen et al., 2003).

Multimeric Bb2 that forms the phage T5 straight fiber and is implicated in DNA transfer into the host. Bb2 consists of three domains. Region I (residues 1-1030) is mainly organized in coiled coil and shares features of tape measure proteins. Region II (residues 1030-1076) contains two alpha-helical transmembrane segments. Region III (residues 1135-1148) includes a metallopeptidase motif. A truncated version of Bb2 (Bb2-Cterm, residues 964-1148) shares common features with fusogenic membrane polypeptides (Boulanger et al. 2008). It forms oligomeric structures and inserts into liposomes, triggering fusion. It causes beta-galactosidase release from Escherichia coli cells. Binding of phage T5 to its receptor may thus trigger large conformational changes in Bb2. The coiled coil region may serve as a sensor for triggering the opening of the head-tail connector. The C-terminal region would gain access to the host envelope, permitting the local degradation of the peptidoglycan and the formation of the DNA pore by fusion of the two membranes.

The transport reactions catalyzed by Bb2 are:

(1) Ions (in) ions (out)

(2) DNA (out) → DNA (in)